TLR8 (toll like receptor 8)
Homo sapiens, PhosphoSitePlus regulatory sites

Protein type: Membrane protein, integral; Receptor, misc.
UniProt: Q9NR97

Modified sites with a known effect (2):
- Y880 phosphorylation: LSTSQTFyDAYISYD | domain TIR | function: activity, induced | process: signaling pathway regulation | note: activates NF-kB activity | PMID 17868034
- Y1030 phosphorylation: LTENDSRyNNMYVDS | domain TIR | function: molecular association, regulation | process: signaling pathway regulation | protein binding: PIK3R1 (induced) | note: inhibits IL-8 synthesis | PMID 17868034
